Exploring the Evolutionary Relationship of Insulin Receptor Substrate Family Using Computational Biology
Exploring the Evolutionary Relationship of Insulin Receptor Substrate Family Using Computational Biology. Chiranjib Chakraborty, et al. PLoS One. 2011;6(2):e16580. PMC3045367, Figure 1

(A) Critical node is the nodal point which consists of the effect molecules for a further downstream action in a signaling pathway. (B) This pathway shows that IRS family members belong to a critical node. This node is one of the important node in a signaling path way.

Candidate Homo sapiens genes, from OCR of the figure and alias matching: IRS1, IRS2, IRS4, AKT2
